Watch what you (self-) eat: Autophagic mechanisms that modulate metabolism
Watch what you (self-) eat: Autophagic mechanisms that modulate metabolism. Vikramjit Lahiri, et al. Cell Metab. ;29(4):803-826. PMC6450419, F5

Autophagy is a pro-tumorigenic pathway in transformed cells, helping them survive. Within cancer cells, autophagy removes detrimentally damaged mitochondria and helps relieve ER-stress. Autophagy is also responsible for the removal of toxic, misfolded proteins. The recycling of proteins, lipid droplets, glycogen and ribosomes by autophagy promotes energy metabolism and anabolic synthesis by providing substrates for metabolic pathways. In addition, certain cancer cells like pancreatic ductal adenocarcinoma (PDAC) cells induce autophagy in neighboring stromal cells, pancreatic stellate cells (PSCs) in the case of PDAC. The degradation of proteins by autophagy in PSCs promotes alanine production and secretion. PDACs import alanine, which may be channeled into protein synthesis or, more importantly, be converted to pyruvate. This allows an external source for pyruvate and subsequent mitochondrial energy production, thereby allowing PDACs to utilize glycolytic intermediates for nucleotide synthesis and anaplerotic reactions that fuel growth (see text for details).

Text mining of the figure suggests these Homo sapiens genes: PSC
